Equation: questin hydroquinone + NADP(+) = questin + NADPH + 2 H(+)
Participants:
- questin hydroquinone: CHEBI:235408; formula C16H14O5, charge 0; SMILES COc1cc(O)cc2c1C(=O)c1c(O)cc(C)cc1C2O
- NADP(+) [NADP(3−)]: CHEBI:58349; formula C21H25N7O17P3, charge -3; SMILES NC(=O)c1ccc[n+]([C@@H]2O[C@H](COP(=O)([O-])OP(=O)([O-])OC[C@H]3O[C@@H](n4cnc5c(N)ncnc54)[C@H](OP(=O)([O-])[O-])[C@@H]3O)[C@@H](O)[C@H]2O)c1
- questin [questin-2-olate]: CHEBI:57676; formula C16H11O5, charge -1; SMILES COc1cc([O-])cc2c1C(=O)c1c(O)cc(C)cc1C2=O
- NADPH [NADPH(4−)]: CHEBI:57783; formula C21H26N7O17P3, charge -4; SMILES NC(=O)C1=CN([C@@H]2O[C@H](COP(=O)([O-])OP(=O)([O-])OC[C@H]3O[C@@H](n4cnc5c(N)ncnc54)[C@H](OP(=O)([O-])[O-])[C@@H]3O)[C@@H](O)[C@H]2O)C=CC1
- 2 x H(+) [hydron]: CHEBI:15378; formula H, charge 1; SMILES [H+]
Reaction SMILES (left to right): COC1=C2C(=O)C3=C(O)C=C(C)C=C3C(O)C2=CC(O)=C1.NC(=O)C1=CC=C[N+]([C@@H]2O[C@H](COP(=O)([O-])OP(=O)([O-])OC[C@H]3O[C@@H](N4C=NC5=C4N=CN=C5N)[C@H](OP(=O)([O-])[O-])[C@@H]3O)[C@@H](O)[C@H]2O)=C1>>COC1=C2C(=O)C3=C(O)C=C(C)C=C3C(=O)C2=CC([O-])=C1.NC(=O)C1=CN([C@@H]2O[C@H](COP(=O)([O-])OP(=O)([O-])OC[C@H]3O[C@@H](N4C=NC5=C4N=CN=C5N)[C@H](OP(=O)([O-])[O-])[C@@H]3O)[C@@H](O)[C@H]2O)C=CC1.[H+].[H+]
Status: approved, chemically balanced.

Enzymes curated in Swiss-Prot (2 proteins, 2 organisms):
- Aspergillus terreus (strain NIH 2624 / FGSC A1156): gedF (Q0CCX9; physiological direction right-to-left; experimental; PMID:34586791)
- Aspergillus fumigatus (strain ATCC MYA-4609 / CBS 101355 / FGSC A1100 / Af293) (Neosartorya fumigata): tpcG (Q4WQZ1; physiological direction right-to-left; by similarity)

Literature: PMID:34586791

Enzyme classification: EC 1.1.1.443, questin reductase
Cross-references: MetaCyc RXN-25525; KEGG R02417
Rhea entry RHEA:86147.
